Droperidol
Homo sapiens, Comparative Toxicogenomics Database, MeSH D004329

Droperidol results in decreased activity of protein:
- KCNH2 (PMID 16757186)

Interactions in context:
- Droperidol inhibits the reaction [KCNH2 protein results in increased transport of Thallium] (PMID 21158687)
- Droperidol inhibits the reaction [SLC22A2 protein results in increased uptake of 4-(4-dimethylaminostyryl)-1-methylpyridinium] (PMID 21599003)

Effects on cell and tissue processes:
- Droperidol inhibits the reaction [Ketamine results in increased regulation of blood pressure], in Cardiovascular System (PMID 6829922)
